Glycosphingolipid biosynthesis - ganglio series in an organism that the file does not name
Subsystem of OptFlux repository model iCyj826, a genome-scale metabolic model of an organism that the file does not name. It holds 2 reactions and 2 genes.
The model file names no subsystems; reactions are grouped by the subsystem or pathway that their identifiers have in BiGG, VMH, KEGG or MetaCyc, so a group may be only a fragment of its pathway.

- H2O + GM1 -> Galactose + GM2 in the cytosol. D-Galactosyl-N-acetyl-D-galactosaminyl-(N-acetylneuraminyl)-D- (EC 3.2.1.23), encoded by Cyan7822_5582.
- H2O + GM2 -> N-Acetyl-D-chondrosamine + GM3 in the cytosol. N-Acetyl-D-galactosaminyl-(N-acetylneuraminyl)-D-galactosyl-D- (EC 3.2.1.52), encoded by Cyan7822_0729.